Network: PDGF-PDGFR-PLCG-CAMK signaling pathway
KEGG network element N00028, Homo sapiens
Type: Reference

## Definition
PDGF -> PDGFR -> PLCG -> IP3 -> Ca2+ -> CALM == CAMK

## Steps
1. PDGF (PDGFA, PDGFB) activates PDGFR (PDGFRA, PDGFRB).
2. PDGFR activates PLCG (PLCG1, PLCG2).
3. PLCG leads to IP3 (D-myo-Inositol 1, 4, 5-trisphosphate).
4. IP3 leads to Ca2+ (Calcium cation).
5. Ca2+ activates CALM (CALM1, CALM2, CALM3).
6. CALM forms a complex with CAMK (CAMK1, CAMK1D, CAMK1G, CAMK2A, CAMK2B, CAMK2D, CAMK2G, CAMK4).

## Metabolites
D-myo-Inositol 1,4,5-trisphosphate (C01245)
Calcium cation (C00076)

## Genes
PDGFA; platelet derived growth factor subunit A (GeneID 5154)
PDGFB; platelet derived growth factor subunit B (GeneID 5155)
PDGFRA; platelet derived growth factor receptor alpha (GeneID 5156)
PDGFRB; platelet derived growth factor receptor beta (GeneID 5159)
PLCG1; phospholipase C gamma 1 (GeneID 5335)
PLCG2; phospholipase C gamma 2 (GeneID 5336)
CALM1; calmodulin 1 (GeneID 801)
CALM2; calmodulin 2 (GeneID 805)
CALM3; calmodulin 3 (GeneID 808)
CAMK1; calcium/calmodulin dependent protein kinase I (GeneID 8536)
CAMK1D; calcium/calmodulin dependent protein kinase ID (GeneID 57118)
CAMK1G; calcium/calmodulin dependent protein kinase IG (GeneID 57172)
CAMK2A; calcium/calmodulin dependent protein kinase II alpha (GeneID 815)
CAMK2B; calcium/calmodulin dependent protein kinase II beta (GeneID 816)
CAMK2D; calcium/calmodulin dependent protein kinase II delta (GeneID 817)
CAMK2G; calcium/calmodulin dependent protein kinase II gamma (GeneID 818)
CAMK4; calcium/calmodulin dependent protein kinase IV (GeneID 814)

## Network maps
Glioma (nt06273)
Calcium signaling (cancer) (nt06220)

## Pathways
Calcium signaling pathway (hsa04020)

## References
Margolis B et al. Effect of phospholipase C-gamma overexpression on PDGF-induced second messengers and mitogenesis. Science 248:607-10 (1990) PMID:2333512
Di Sario A et al. Intracellular pathways mediating Na+/H+ exchange activation by platelet-derived growth factor in rat hepatic stellate cells. Gastroenterology 116:1155-66 (1999) doi:10.1016/S0016-5085(99)70019-3
Berridge MJ. Calcium signalling remodelling and disease. Biochem Soc Trans 40:297-309 (2012) doi:10.1042/BST20110766
